MNXR171797: reaction in the MetaNetX namespace

Reaction: (+)-premalbrancheamide = 1-hydroxy-3-{[2-(1,1-dimethylallyl)-indol-3-yl]methyl}-4H,6H,7H,8H-pyrrolo[1,2-a]pyrazine
Mass and charge balanced.

The same reaction in each source database:
- MetaCyc RXN-22951: 1-hydroxy-3-{[2-(1,1-dimethylallyl)-indol-3-yl]methyl}-4H,6H,7H,8H-pyrrolo[1,2-a]pyrazine => (+)-premalbrancheamide + H+
- Rhea 62304: 1-hydroxy-3-{[2-(1,1-dimethylallyl)-indol-3-yl]methyl}-4H,6H,7H,8H-pyrrolo[1,2-a]pyrazine = (+)-premalbrancheamide
